SNRPD1: innate immunity interactions
Curated in InnateDB. Organism: Homo sapiens.

EED physically associates with SNRPD1 (physical association). anti bait coimmunoprecipitation, epithelial cell, prostate gland, PMID 24457600
RNF2 (RING1B) physically associates with SNRPD1 (physical association). coimmunoprecipitation, epithelial cell, prostate gland, PMID 24457600